# trxB

Organism: Escherichia coli K-12 MG1655
Source: RegulonDB 14.5
Location: 931085-932050, reverse strand
Promoter sequences: the transcription start is the capital letter

Genes in order:
1. trxB (b0888): thioredoxin reductase

Transcription units:
- trxB, from promoter trxBp, start -28 from trxB, sequence attgttaacaaaatcgtcatactctttttttacgtctgtaaattccctacaatcctgcccAttgtctgccaacaactatgg; ends at a mapped terminator. Weak evidence.
